One subsystem of STM_v1_0, a genome-scale metabolic model of Salmonella enterica subsp. enterica serovar Typhimurium str. LT2: 15 reactions and 9 genes.

1. Murein polymerizing transglycosylase
   2 Undecaprenyl-diphospho-N-acetylmuramoyl-(N-acetylglucosamine)-L-ala-D-glu-meso-2,6-diaminopimeloyl-D-ala-D-ala [cytosol] → 2 H+ [cytosol] + Two linked disacharide pentapeptide murein units (uncrosslinked, middle of chain) [periplasm] + 2 Undecaprenyl diphosphate [cytosol]
   Genes: pbpC [STM2531] or mrcB [STM0190] or mrcA [STM3493]

2. Murein crosslinking transpeptidase 1A:(A2pm->D-ala) (periplasm)
   Two linked disacharide pentapeptide murein units (uncrosslinked, middle of chain) → D-Alanine + Two disacharide linked murein units, pentapeptide crosslinked tetrapeptide (A2pm->D-ala) (middle of chain)  (periplasm)
   Genes: ftsI [STM0122] or mrdA [STM0640] or mrcB [STM0190] or mrcA [STM3493]

3. Murein D,D-carboxypeptidase (murein5px4p) (periplasm), EC 3.4.16.4
   H2O + Two disacharide linked murein units, pentapeptide crosslinked tetrapeptide (A2pm->D-ala) (middle of chain) → D-Alanine + Two disacharide linked murein units, tetrapeptide corsslinked tetrapeptide (A2pm->D-ala) (middle of chain)  (periplasm)
   Genes: dacA [STM0637] or dacB [STM3300] or dacC [STM0863] or dacD [STM2062]

4. Murein L,D-carboxypeptidase (murein5px4p) (periplasm), EC 3.4.17.13
   H2O + Two disacharide linked murein units, pentapeptide crosslinked tetrapeptide (A2pm->D-ala) (middle of chain) → D-Alanyl-D-alanine + Two disacharide linked murein units, tripeptide crosslinked tetrapeptide (A2pm->D-ala) (middle of chain)  (periplasm)

5. Murein crosslinking transpeptidase 1B:(A2pm->A2pm) (periplasm)
   Two linked disacharide pentapeptide murein units (uncrosslinked, middle of chain) → D-Alanyl-D-alanine + Two disacharide linked murein units, pentapeptide corsslinked tripeptide (A2pm->A2pm) (middle of chain)  (periplasm)
   Genes: mrcB [STM0190] or mrcA [STM3493]

6. Murein L,D-carboxypeptidase (murein5px3p) (periplasm), EC 3.4.17.13
   H2O + Two disacharide linked murein units, pentapeptide corsslinked tripeptide (A2pm->A2pm) (middle of chain) → D-Alanyl-D-alanine + Two disacharide linked murein units, tripeptide crosslinked tripeptide (A2pm->A2pm) (middle of chain)  (periplasm)

7. Murein D,D-carboxypeptidase (murein5p5p) (periplasm), EC 3.4.16.4
   H2O + Two linked disacharide pentapeptide murein units (uncrosslinked, middle of chain) → D-Alanine + Two linked disacharide pentapeptide and tetrapeptide murein units (uncrosslinked, middle of chain)  (periplasm)
   Genes: dacA [STM0637] or dacB [STM3300] or dacC [STM0863] or dacD [STM2062]

8. Murein D,D-carboxypeptidase (murein5p4p) (periplasm), EC 3.4.16.4
   H2O + Two linked disacharide pentapeptide and tetrapeptide murein units (uncrosslinked, middle of chain) → D-Alanine + Two linked disacharide tetrapeptide murein units (uncrosslinked, middle of chain)  (periplasm)
   Genes: dacA [STM0637] or dacB [STM3300] or dacC [STM0863] or dacD [STM2062]

9. Murein L,D-carboxypeptidase (murein4p4p) (periplasm), EC 3.4.17.13
   H2O + Two linked disacharide tetrapeptide murein units (uncrosslinked, middle of chain) → D-Alanine + Two linked disacharide tetrapeptide and tripeptide murein units (uncrosslinked, middle of chain)  (periplasm)

10. Murein L,D-carboxypeptidase (murein4p3p) (periplasm), EC 3.4.17.13
   H2O + Two linked disacharide tetrapeptide and tripeptide murein units (uncrosslinked, middle of chain) → D-Alanine + Two linked disacharide tripeptide murein units (uncrosslinked, middle of chain)  (periplasm)

11. Murein L,D-carboxypeptidase (murein5p5p) (periplasm), EC 3.4.17.13
   H2O + Two linked disacharide pentapeptide murein units (uncrosslinked, middle of chain) → D-Alanyl-D-alanine + Two linked disacharide pentapeptide and tripeptide murein units (uncrosslinked, middle of chain)  (periplasm)

12. Murein D,D-carboxypeptidase (murein5p3p) (periplasm), EC 3.4.16.4
   H2O + Two linked disacharide pentapeptide and tripeptide murein units (uncrosslinked, middle of chain) → D-Alanine + Two linked disacharide tetrapeptide and tripeptide murein units (uncrosslinked, middle of chain)  (periplasm)
   Genes: dacA [STM0637] or dacB [STM3300] or dacC [STM0863] or dacD [STM2062]

13. Murein polymerizing transglycosylase 2 (three linked units)
   Two linked disacharide pentapeptide murein units (uncrosslinked, middle of chain) [periplasm] + Undecaprenyl-diphospho-N-acetylmuramoyl-(N-acetylglucosamine)-L-ala-D-glu-meso-2,6-diaminopimeloyl-D-ala-D-ala [cytosol] → H+ [cytosol] + Three linked disacharide pentapeptide murein units (uncrosslinked, middle of chain) [periplasm] + Undecaprenyl diphosphate [cytosol]
   Genes: mrcB [STM0190] or pbpC [STM2531] or mrcA [STM3493]

14. Murein crosslinking transpeptidase 1A:(A2pm->D-ala) (periplasm)
   Three linked disacharide pentapeptide murein units (uncrosslinked, middle of chain) → 2 D-Alanine + Three disacharide linked murein units (pentapeptide crosslinked tetrapeptide (A2pm->D-ala) tetrapeptide corsslinked tetrapeptide (A2pm->D-ala)) (middle of chain)  (periplasm)
   Genes: ftsI [STM0122] or mrdA [STM0640] or mrcA [STM3493] or mrcB [STM0190]

15. Murein D,D-carboxypeptidase (murein5px4px4p) (periplasm), EC 3.4.16.4
   H2O + Three disacharide linked murein units (pentapeptide crosslinked tetrapeptide (A2pm->D-ala) tetrapeptide corsslinked tetrapeptide (A2pm->D-ala)) (middle of chain) → D-Alanine + Three disacharide linked murein units (tetrapeptide crosslinked tetrapeptide (A2pm->D-ala) & tetrapeptide corsslinked tetrapeptide (A2pm->D-ala)) (middle of chain)  (periplasm)
   Genes: dacA [STM0637] or dacB [STM3300] or dacC [STM0863] or dacD [STM2062]

Subsystem: Murein Biosynthesis